The Bacterial Csx28 Pore-forming (Csx28) Family (TC 1.A.133)
============================================================

Transporter Classification Database family. Class 1: Channels/Pores; subclass 1.A: α-Type Channels. 9 transport systems.

1.A.133.1.1  The Csx28 pore-forming protein of 177 aas with 1 N-terminal TMS and possibly a second moderately hydrkophhobic region between residues 100 - 140. It transports ions and colapses the inner membrane potential (pmf) by allowing the free flow of ions, possiblly inorganic cations, across the membrane. It has an octomeric structure with a well ordered C-terminal domain (VanderWal et al. 2023). The pore diameter is ~ 10 Å; each protomer is a 4-helix bundle (α1 to α4) where α1 and α2 form the inner lining of the pore and the two C-terminal helices form the outer surface of the pore. Cas13b senses the viral transcript and signals to Csx28.
  Example: Csx28 of Prevotella buccae
  Substrates: ion
  Protein: WP_281669409.1 - CRISPR-associated protein Csx28 - Prevotella buccae - 1 TMS

1.A.133.1.2  Uncharacterized protein of 178 aas with 1 N-terminal TMS.
  Example: UP of Leptolyngbya sp.
  Protein: NEQ44395.1 - MAG: hypothetical protein F6K00_12885 - Leptolyngbya sp. SIOISBB - 1 TMS

1.A.133.1.3  Uncharacterized protein of 195 aas and 1 N-terminal TMS plus three more moderate peaks of hydrophobicity, where the degree of hydrophobicity is TMS1 > 2 > 3 > 4.
  Example: UP of Chitinophagales bacterium (activated sludge metagenome)
  Protein: MBN8683904.1 - MAG: hypothetical protein J0L99_14775 - Chitinophagales bacterium - 1 TMS

1.A.133.1.4  CRISPR-associated protein Csx28 OF 211 aas and kone strongly hydrophobic N-terminal TMS followed by two much less hydrophobic peaks that may be TMSs.
  Example: Csx28 of Phaeodactylibacter xiamenensis
  Protein: WP_044218241.1 - CRISPR-associated protein Csx28 - Phaeodactylibacter xiamenensis - 3 TMS

1.A.133.1.5  Uncharacterized protein of 181 aas and 1 N-terminal TMS followed by three peaks of low degrees of hydrophobicity.
  Example: UP of Salmonella enterica
  Protein: EHR6806265.1 - hypothetical protein KUP21_004249 - Salmonella enterica - 3 TMS

1.A.133.1.6  Uncharacterized protein of 172 aas and 1 N-terminal TMS
  Example: UP of Colwellia sp. (invertebrate metagenome)
  Protein: MCP4987401.1 - MAG: hypothetical protein GY928_15495 - Colwellia sp. - 1 TMS

1.A.133.1.7  Uncharacterized protein of 163 aas and 1 N-terminal TMS.
  Example: UP of Anaerolineales bacterium (activated sludge metagenome)
  Protein: MBK9779218.1 - MAG: hypothetical protein IPP55_04095 - Anaerolineales bacterium - 1 TMS

1.A.133.1.8  Uncharacterized protein of 231 aas and 1 N-terminal TMS.
  Example: UP of Actinobacteria bacterium OV450
  Protein: KPI02426.1 - hypothetical protein OV450_4676 - Actinobacteria bacterium OV450 - 1 TMS

1.A.133.1.9  Uncharacterized protein of 187 aas and 1 N-terminal TMS.
  Example: UP of Kutzneria sp. CA-103260
  Protein: WP_211764036.1 - hypothetical protein - Kutzneria sp. CA-103260 - 1 TMS